Richards2016 - Genome-scale metabolic reconstruction of Methanococcus maripaludis (iMR539) (BioModels BIOMD0000001099): Methionine Biosynthesis
Organism: Methanococcus maripaludis
10 reactions and 7 genes.

reaction | equation | compartment | EC | gene rule | PMID
rxn06078[c0]: O-Acetyl-L-homoserine acetate-lyase (adding methanethiol) | O-Acetyl-L-homoserine + H2S2O3 + trdrd -> trdox + Homocysteine + Sulfite + Acetate | cytosol | 2.5.1.49 | MMP0012 | -
rxn03052[c0]: 5-Methyltetrahydropteroyltri-L-glutamate:L-homocysteine | Homocysteine + 5-Methyltetrahydropteroyltri-L-glutamate <-> L-Methionine + Tetrahydropteroyltri-L-glutamate | cytosol | 2.1.1.14 | MMP0401 | -
rxn00126[c0]: ATP:L-methione S-adenosyltransferase | L-Methionine + H2O + ATP -> Phosphate + PPi + S-Adenosyl-L-methionine | cytosol | 2.5.1.6 | MMP1640 | -
HcyS: Homocysteine Synthesis | L-Aspartate4-semialdehyde + H2S + H2 <-> Homocysteine + H2O | cytosol | - | MMP1358 and MMP1359 | -
MetS: Methionine Synthase | Homocysteine + 5-Methyl-H4MPT -> L-Methionine + H4MPT | cytosol | - | MMP0401 | -
rxn01302[c0]: L-Homoserine:NADP+ oxidoreductase | H+ + NADPH + L-Aspartate4-semialdehyde -> NADP + L-Homoserine | cytosol | 1.1.1.3 | MMP1702 | -
rxn01300[c0]: ATP:L-homoserine O-phosphotransferase | L-Homoserine + ATP <-> ADP + O-Phospho-L-homoserine | cytosol | 2.7.1.39 | MMP0295 | -
rxn00952[c0]: O-Acetyl-L-homoserine acetate-lyase (adding methanethiol) | O-Acetyl-L-homoserine + H2S -> H+ + Homocysteine + Acetate | cytosol | 2.5.1.49, 4.2.99.8, 4.2.99.10 | MMP0012 | -
rxn01301[c0]: L-Homoserine:NAD+ oxidoreductase | H+ + NADH + L-Aspartate4-semialdehyde -> NAD + L-Homoserine | cytosol | 1.1.1.3 | MMP1702 | -
rxn05957[c0]: O-Succinyl-L-homoserine succinate-lyase (adding cysteine) | H2S + O-Succinyl-L-homoserine -> H+ + Homocysteine + Succinate | cytosol | 2.5.1.48, 4.2.99.9, 2.5.1.- | MMP0012 | -